MNXR158436: HMR 1744

Reaction: 5Beta-Cholestan-3Alpha,7Alpha,12Alpha,24(S)-Tetrol [side 1] = 5Beta-Cholestan-3Alpha,7Alpha,12Alpha,24(S)-Tetrol [side 2]
Mass and charge balanced. Transport between compartments.
Compounds:
- 5Beta-Cholestan-3Alpha,7Alpha,12Alpha,24(S)-Tetrol (MNXM744561; biggM:M01077), C27H48O4, charge 0, SMILES CC(C)[C@@H](O)CC[C@@H](C)C1CCC2C3C(C[C@H](O)[C@@]21C)[C@@]1(C)CC[C@@H](O)CC1C[C@H]3O

The same reaction in each source database:
- BiGG HMR_1744 (HMR 1744): 5Beta-Cholestan-3Alpha,7Alpha,12Alpha,24(S)-Tetrol [mitochondrion] = 5Beta-Cholestan-3Alpha,7Alpha,12Alpha,24(S)-Tetrol [cytosol]
